DUMP biosynthesis in Francisella tularensis subsp. tularensis (strain SCHU S4 / Schu 4)

Class: Pyrimidine metabolism

Sub-pathway: dUMP from dCTP (dUTP route)
Step 1 of 2: dCTP deaminase, gene dcd (FTT_0993c), UniProt Q5NG61, EC 3.5.4.13
  dCTP + H2O + H(+) = dUTP + NH4(+) [RHEA:22680]
  Evidence for the pathway: by sequence model
Step 2 of 2: Deoxyuridine 5'-triphosphate nucleotidohydrolase, gene dut (FTT_0319), UniProt Q5NHX4, EC 3.6.1.23
  dUTP + H2O = dUMP + diphosphate + H(+) [RHEA:10248]
  Cofactors: Mg(2+)
  Function: This enzyme is involved in nucleotide metabolism: it produces dUMP, the immediate precursor of thymidine nucleotides and it decreases the intracellular concentration of dUTP so that uracil cannot be incorporated into DNA.
  Evidence for the pathway: by sequence model
